Organism: Homo sapiens
Source: OmniPath curated transcription factor targets

Targets, with the resources that list them (13):
- ABCB1 (ATP binding cassette subfamily B member 1): CollecTRI, DoRothEA, TRRUST; PMID 18234965
- FXR2 (FMR1 autosomal homolog 2): CollecTRI, DoRothEA, TRRUST; PMID 16886907
- CDKN1B (cyclin dependent kinase inhibitor 1B): CollecTRI, DoRothEA, TRRUST; PMID 15064717
- FDPS (farnesyl diphosphate synthase): CollecTRI, DoRothEA, HOCOMOCO, TRRUST; PMID 20450493
- GFI1B (growth factor independent 1B transcriptional repressor): CollecTRI, DoRothEA, SIGNOR, TRRUST; PMID 19965638
- HOXB7 (homeobox B7): CollecTRI, DoRothEA, TRRUST; PMID 12697323
- LPIN1 (lipin 1): CollecTRI, DoRothEA, TRRUST; PMID 19553673
- SOX18 (SRY-box transcription factor 18): CollecTRI, DoRothEA, SIGNOR, TRRUST; PMID 18496767
- SOX3 (SRY-box transcription factor 3): CollecTRI, DoRothEA, TRRUST; PMID 19799567
- FAS (Fas cell surface death receptor): CollecTRI, DoRothEA, TRRUST; PMID 9261184
- FOS (Fos proto-oncogene, AP-1 transcription factor subunit): CollecTRI, DoRothEA, TRRUST; PMID 23595228
- HBB (hemoglobin subunit beta): CollecTRI, DoRothEA, TRRUST; PMID 15833715
- CCND2 (cyclin D2): CollecTRI, DoRothEA, TRRUST; PMID 9339900

Transcription factor: NFYC (nuclear transcription factor Y subunit gamma)
